Organism: Bos taurus
Type: enzyme
General function: Energy production and conversion
Specific function: Core subunit of the mitochondrial membrane respiratory chain NADH dehydrogenase (Complex I) that is believed to belong to the minimal assembly required for catalysis. Complex I functions in the transfer of electrons from NADH to the respiratory chain. The immediate electron acceptor for the enzyme is believed to be ubiquinone.

Associated metabolites:
Ubiquinol; QH2; NADH; Ubiquinone; Ubiquinol-6

Protein: NADH-ubiquinone oxidoreductase chain 5 (gene ND5, UniProt Q45LU6, BMDBP00309)